Organism: Homo sapiens

Regulation collected from pathway and interaction resources:
- PAX6 (Paired box protein Pax-6) induces transcription of [this gene product] [ExTRI, GEREDB, Pavlidis2021, TFactS, TFe, DoRothEA confidence A; PMID 16115881, 19132093]
- Binding partners, no direction known: MYOC [HPRD, Lit-BM-17, SPIKE; PMID 12019210, 16189514]; STUB1 [HuRI, IntAct; PMID 25416956, 31515488]

Intercellular roles and location: ecm, intracellular, secreted

Target: OLFM3
Identifier: Q96PB7
Protein name: Noelin-3